Flurbiprofen
Cricetulus griseus, Comparative Toxicogenomics Database, MeSH D005480

Interactions in context:
- Flurbiprofen inhibits the reaction [CYP2C9 protein affects the hydroxylation of Tolbutamide] (PMID 9004453)
